Participants:
- 1-O-hexadecylglycerol [1-O-palmitylglycerol]: CHEBI:76061; formula C19H40O3, charge 0; SMILES CCCCCCCCCCCCCCCCOCC(O)CO
- 1,2-di-(9Z-octadecenoyl)-sn-glycero-3-phosphocholine [1,2-dioleoyl-sn-glycero-3-phosphocholine]: CHEBI:74669; formula C44H84NO8P, charge 0; SMILES CCCCCCCC/C=C\CCCCCCCC(=O)OC[C@H](COP(=O)([O-])OCC[N+](C)(C)C)OC(=O)CCCCCCC/C=C\CCCCCCCC
- 1-O-hexadecyl-3-(9Z)-octadecenoylglycerol [1-O-palmityl-3-oleoylglycerol]: CHEBI:76062; formula C37H72O4, charge 0; SMILES CCCCCCCC/C=C\CCCCCCCC(=O)OCC(O)COCCCCCCCCCCCCCCCC
- (9Z-octadecenoyl)-sn-glycero-3-phosphocholine [oleoyl-sn-glycero-3-phosphocholine]: CHEBI:76083; formula C26H52NO7P, charge 0; SMILES *OC[C@H](COP(=O)([O-])OCC[N+](C)(C)C)O*
Reaction SMILES (left to right): CCCCCCCCCCCCCCCCOCC(O)CO.CCCCCCCC/C=C\CCCCCCCC(=O)OC[C@H](COP(=O)([O-])OCC[N+](C)(C)C)OC(=O)CCCCCCC/C=C\CCCCCCCC>>CCCCCCCC/C=C\CCCCCCCC(=O)OCC(O)COCCCCCCCCCCCCCCCC.*OC[C@]([H])(COP(=O)([O-])OCC[N+](C)(C)C)O*
Status: approved, chemically balanced.

Enzymes curated in Swiss-Prot (5 proteins, 5 organisms):
- Mus musculus (Mouse): Pla2g15, Lysosomal phospholipase A and acyltransferase (Q8VEB4; physiological direction left-to-right; experimental; PMID:17626977)
- Bos taurus (Bovine): PLA2G15, Lysosomal phospholipase A and acyltransferase (Q8WMP9; physiological direction left-to-right; by similarity)
- Canis lupus familiaris (Dog) (Canis familiaris): PLA2G15, Lysosomal phospholipase A and acyltransferase (Q6XPZ3; physiological direction left-to-right; by similarity)
- Homo sapiens (Human): PLA2G15, Lysosomal phospholipase A and acyltransferase (Q8NCC3; physiological direction left-to-right; by similarity)
- Rattus norvegicus (Rat): Pla2g15, Lysosomal phospholipase A and acyltransferase (Q675A5; physiological direction left-to-right; by similarity)

Literature: PMID:16837646, PMID:17626977

These participants make up RHEA:38711: 1-O-hexadecylglycerol + 1,2-di-(9Z-octadecenoyl)-sn-glycero-3-phosphocholine = 1-O-hexadecyl-3-(9Z)-octadecenoylglycerol + (9Z-octadecenoyl)-sn-glycero-3-phosphocholine
Specific form of: 1-O-alkylglycerol + a 1,2-diacyl-sn-glycero-3-phosphocholine = 1-O-alkyl-3-acylglycerol + a monoacyl-sn-glycero-3-phosphocholine (RHEA:44472)
